Crimean-Congo hemorrhagic fever
KEGG disease H00284
Category: Viral infectious disease

Crimean-Congo hemorrhagic fever is an often fatal infectious disease caused by Crimean-Congo hemorrhagic fever virus (CCHFV), an orthonairovirus in the order Bunyavirales of -ssRNA viruses, and transmitted by Ixodoidea ticks. The diseases were first recognized in the 1940s in Crimea and then in the 1950s and 1960s in Congo. They were the same, because the isolated viruses were the same.

Pathogens:
- Crimean-Congo hemorrhagic fever virus

Parent group:
- Arthropod-borne viral fever

Classification:
- Human diseases in ICD-11 classification > 01 Certain infectious or parasitic diseases > Certain arthropod-borne viral fevers > 1D49  Crimean-Congo haemorrhagic fever
- Genome-based classification of infectious diseases > Viral infections > Infections caused by -ssRNA viruses
- Infectious diseases by law in Japan [br08406.html]
- Specified pathogens by law in Japan [br08416.html]

Cross-references:
- ICD-11: 1D49
- MeSH: D006479

References:
- Ergonul O. Crimean-Congo haemorrhagic fever. Lancet Infect Dis 6:203-14 (2006) PMID:16554245 [description, env_factor, comment]
- Keshtkar-Jahromi M et al. Crimean-Congo hemorrhagic fever: current and future prospects of vaccines and therapies. Antiviral Res 90:85-92 (2011) PMID:21362441 [drug]
